Reaction: hydrogencarbonate [side 1] + (5Z,8Z,11Z,14Z)-eicosatetraenoate [side 2] + glutathione [side 1] = hydrogencarbonate [side 2] + (5Z,8Z,11Z,14Z)-eicosatetraenoate [side 1] + glutathione [side 2]
Mass and charge balanced. Transport between compartments.
Compounds:
- hydrogencarbonate (MNXM1094693; chebi:17544), CHO3, charge -1, SMILES [H]OC(=O)[O-]
- (5Z,8Z,11Z,14Z)-eicosatetraenoate (MNXM1107770; chebi:32395), C20H31O2, charge -1, SMILES CCCCC/C=C\C/C=C\C/C=C\C/C=C\CCCC(=O)[O-]
- glutathione (MNXM490899; chebi:57925), C10H16N3O6S, charge -1, SMILES [NH3+][C@@H](CCC(=O)N[C@@H](CS)C(=O)NCC(=O)[O-])C(=O)[O-]

The same reaction in each source database:
- BiGG: Reduced glutathione [extracellular] + Bicarbonate [extracellular] + Arachidonic acid [cytosol] = Reduced glutathione [cytosol] + Bicarbonate [cytosol] + Arachidonic acid [extracellular]
- VMH: Bicarbonate [cytosol] + arachidonate [extracellular] + Reduced glutathione [cytosol] => Bicarbonate [extracellular] + arachidonate [cytosol] + Reduced glutathione [extracellular]

Names: Resistance-Nodulation-Cell Division (RND)
EC numbers: 2.A.60.1.2
Source identifiers: BiGG r2313, VMH r2313
MetaNetX MNXR106210
